MNXR168471: reaction in the MetaNetX namespace

Reaction: diphosphate (MNXM11) + 2-methylhexadecanoyl-CoA (MNXM145728) + AMP (MNXM728294) = 2-methylhexadecanoate (MNXM27673) + ATP (MNXM3) + CoA (MNXM727276)
Mass and charge balanced.
Compounds:
- diphosphate (MNXM11; chebi:33019), HO7P2, charge -3, SMILES [H]OP(=O)([O-])OP(=O)([O-])[O-]
- 2-methylhexadecanoyl-CoA (MNXM145728; chebi:84182), C38H64N7O17P3S, charge -4, SMILES CCCCCCCCCCCCCCC(C)C(=O)SCCNC(=O)CCNC(=O)[C@H](O)C(C)(C)COP(=O)([O-])OP(=O)([O-])OC[C@H]1O[C@@H](N2C=NC3=C2N=CN=C3N)[C@H](O)[C@@H]1OP(=O)([O-])[O-]
- AMP (MNXM728294; chebi:456215), C10H12N5O7P, charge -2, SMILES NC1=NC=NC2=C1N=CN2[C@@H]1O[C@H](COP(=O)([O-])[O-])[C@@H](O)[C@H]1O
- 2-methylhexadecanoate (MNXM27673; chebi:84175), C17H33O2, charge -1, SMILES CCCCCCCCCCCCCCC(C)C(=O)[O-]
- ATP (MNXM3; chebi:30616), C10H12N5O13P3, charge -4, SMILES NC1=NC=NC2=C1N=CN2[C@@H]1O[C@H](COP(=O)([O-])OP(=O)([O-])OP(=O)([O-])[O-])[C@@H](O)[C@H]1O
- CoA (MNXM727276; chebi:57287), C21H32N7O16P3S, charge -4, SMILES CC(C)(COP(=O)([O-])OP(=O)([O-])OC[C@H]1O[C@@H](N2C=NC3=C2N=CN=C3N)[C@H](O)[C@@H]1OP(=O)([O-])[O-])[C@@H](O)C(=O)NCCC(=O)NCCS

The same reaction in each source database:
- Rhea 44192: 2-methylhexadecanoate + ATP + CoA = 2-methylhexadecanoyl-CoA + AMP + diphosphate
